Relations of Homo sapiens xylitol in Recon X, through Pathway Commons
These relations were computed from reaction records, so a cited paper may support only one of the underlying steps.

xylitol is produced from D-xylulose [PMID 6821187]; L-xylulose [PMID 4392213, 6821187, 8722620, 11882650, 13373783, 15103634 and 1 more].
xylitol is used to produce D-xylulose [PMID 2691249, 3365415, 6821187, 8487505, 12962626]; L-xylulose [PMID 6821187, 11882650, 13373783].